Organism: Limosilactobacillus fermentum (strain NBRC 3956 / LMG 18251) (Lactobacillus fermentum)

Sub-pathway: L-leucine from 3-methyl-2-oxobutanoate
Step 2 of 4: 3-isopropylmalate dehydratase large subunit, gene leuC (LAF_0964), UniProt B2GCB8, EC 4.2.1.33
  (2R,3S)-3-isopropylmalate = (2S)-2-isopropylmalate [RHEA:32287]
  Cofactors: [4Fe-4S] cluster
  Function: Catalyzes the isomerization between 2-isopropylmalate and 3-isopropylmalate, via the formation of 2-isopropylmaleate.
  Evidence for the pathway: by sequence model
Step 2 of 4: 3-isopropylmalate dehydratase small subunit, gene leuD (LAF_0963), UniProt B2GCB7, EC 4.2.1.33
  (2R,3S)-3-isopropylmalate = (2S)-2-isopropylmalate [RHEA:32287]
  Function: Catalyzes the isomerization between 2-isopropylmalate and 3-isopropylmalate, via the formation of 2-isopropylmaleate.
  Evidence for the pathway: by sequence model

Pathway: L-leucine biosynthesis (amino-acid biosynthesis) in Limosilactobacillus fermentum (strain NBRC 3956 / LMG 18251) (Lactobacillus fermentum).
